Reaction catalysed:
- Preferential release of a C-terminal lysine or arginine amino acid
Cofactors recorded on its proteins: Zn(2+) (9)

Swiss-Prot proteins (9 in 9 organisms):
- Aedes aegypti (Yellowfever mosquito) (Culex aegypti): CPB1 (A0A1S4F020)
- Astacus astacus (Noble crayfish) (Astacus fluviatilis): P04069
- Bos taurus (Bovine): CPB1 (P00732)
- Canis lupus familiaris (Dog) (Canis familiaris): CPB1 (P55261)
- Helicoverpa zea (Corn earworm moth) (Heliothis zea): CPB (Q3T905)
- Homo sapiens (Human): CPB1 (P15086)
- Protopterus aethiopicus (Marbled lungfish): P19628
- Rattus norvegicus (Rat): Cpb1 (P19223)
- Sus scrofa (Pig): CPB1 (P09955)

This is EC 3.4.17.2, carboxypeptidase B.
Other names: protaminase
Class: Hydrolases (EC 3.-.-.-) > Acting on peptide bonds (peptidases) (EC 3.4.-.-) > Metallocarboxypeptidases (EC 3.4.17.-)
Comments:
- Isolated from cattle, pig and dogfish pancreas, and other sources, including skin fibroblasts and adrenal medulla.
- Belongs to peptidase family M14.
- Formerly EC 3.4.2.2 and EC 3.4.12.3.
